Cyclin D1, at the center of MCL pathogenesis
Mantle cell lymphoma: biology, pathogenesis, and the molecular basis of treatment in the genomic era. Patricia Pérez-Galán, et al. Blood. 2011 Jan 6;117(1):26-38. PMC3037747, F2

Cyclin D1, at the center of MCL pathogenesis. Cyclin D1 mRNA stability and translation is increased by the PI3K/AKT/mTOR pathway. Cyclin D1 translocates into the nucleus and forms a holoenzyme with CDK4/6 to phosphorylate the retinoblastoma protein (RB), resulting in the release of E2F transcription factors and G1/S phase transition. In addition, cyclin D1/CDK4 complexes have kinase-independent functions, notably binding of the cell-cycle inhibitor p27kip, which is thereby titrated away from cyclinE/CDK2 complexes further promoting cell-cycle progression. Cyclin D1/CDK4 inhibits degradation of CDT1, the rate-limiting factor in DNA replication. Stabilization of CDT1 in S phase can induce the replication of already transcribed chromosomal segments, giving rise to increased numbers of double strand breaks and activation of DNA damage checkpoints. In S phase cyclin D1 is phosphorylated on threonine 286 by GSK3β, exported from the nucleus by CRM-1, polyubiquitinated by the E3 ligase SCF(FBX4-αB Crystallin), and degraded through the proteasome (reviewed in Kim and Diehl ). GSK3β is phosphorylated and inactivated by AKT and WNT signaling. Several components of this cell-cycle control machinery are altered in MCL: blue symbols (Δ) indicate molecules inactivated or down-regulated; red symbols, molecules activated or overexpressed. Illustration by Paulette Dennis.

Possible Homo sapiens genes, matched automatically to the figure's text: CCND1, ATM, MTOR, CDT1, GSK3B, CDK6, CDK4, CDK2
